DGCR8 (Homo sapiens): relations recorded in PhosphoSitePlus

DGCR8 has its phosphorylation controlled by ATM [PMID 34188037]; MAPK8 [PMID 25159151, 28380355].